Pathway figure: Distribution of target proteins of SBD on the compressed ‘NSCLC-pathway.’ Four pathways form the tubular NSCLC pathway
Paper: A Novel Systems Pharmacology Method to Investigate Molecular Mechanisms of Scutellaria barbata D. Don for Non-small Cell Lung Cancer. Jianling Liu, et al. Front Pharmacol. 2018;9:1473. PMC6304355, F5
Candidate Homo sapiens genes, from OCR of the figure and alias matching: EGF, EGFR, CDC42, STAT3, TNF, IK, ATR, MDM2, MT-CO2, CASP3, CASP9, MEI1, BAX

Caption: Distribution of target proteins of SBD on the compressed ‘NSCLC-pathway.’ Four pathways form the tubular NSCLC pathway. Arrows show activation active, T-arrows show inhibition active and segments represent indirectly activation effect or inhibition effect.
